Regulon: CalR regulon
Organism: Shewanella oneidensis MR-1
Source: RegPrecise 3
Regulator type: Transcription factor
Regulation mode: repressor
Size: 2 genes in 1 operons
Method: comparative genomics reconstruction; positions are relative to the first gene's start codon
Biological process: Utilization of aromatic compounds
Regulator family: TetR
Regulator locus tag: SO_3684
Regulog: CalR - Shewanellaceae

Regulated operons:
Operon calB-calR
  Site: AACCGACTAATCAGTCGGTT at -78 (score 7.2)
  calB (SO_3683): Probable coniferyl aldehyde dehydrogenase (EC 1.2.1.68)
  calR (SO_3684): Transcriptional regulator, TetR family
